myo-inositol degradation I (MetaCyc pathway)

9 reactions in ModelSEED biochemistry, ordered through shared intermediates.

1. NAD + L-Inositol <=> NADH + H+ + 2-Inosose
  myo-Inositol:NAD+ 2-oxidoreductase, rxn00879; EC 1.1.1.18; dG'0 2.1 +/- 0.5 kcal/mol (eQuilibrator)
2. 2-Inosose => H2O + DKDI
  2,4,6/3,5-Pentahydroxycyclohexanone hydro-lyase, rxn02007; EC 4.2.1.44; dG'0 -11.0 +/- 0.5 kcal/mol (eQuilibrator)
3. H+ + 5-Deoxy glucuronic acid => H2O + DKDI
  3D-(3,5/4)-Trihydroxycyclohexane-1,2-dione acylhydrolase (decyclizing), rxn12147; EC 3.7.1.-, 3.7.1.22
4. NAD + L-Inositol <=> NADH + H+ + 1-Keto-D-chiro-inositol
  myo-inositol:NAD+ oxidoreductase, rxn20220; EC 1.1.1.18; dG'0 2.1 +/- 0.5 kcal/mol (eQuilibrator)
5. 1-Keto-D-chiro-inositol => H2O + DKDI
  2,4,6/3,5-pentahydroxycyclohexanone hydro-lyase (3,5/4-trihydroxycyclohexa-1,2-dione-forming), rxn20222; EC 4.2.1.44; dG'0 -11.0 +/- 0.5 kcal/mol (eQuilibrator)
6. 5-Deoxy glucuronic acid <=> 5-Dehydro-2-deoxy-D-gluconate
  5-deoxy-D-glucuronate aldose-ketose-isomerase, rxn39904; EC 5.3.1.30; dG'0 -0.5 +/- 0.1 kcal/mol (eQuilibrator)
7. ATP + 5-Dehydro-2-deoxy-D-gluconate <=> ADP + H+ + DKHP
  ATP:5-dehydro-2-deoxy-D-gluconate 6-phosphotransferase, rxn03023; EC 2.7.1.92; dG'0 -3.1 +/- 1.5 kcal/mol (dGPredictor)
8. DKHP <=> Glycerone-phosphate + 3-Oxopropanoate
  2-Deoxy-5-keto-D-gluconic acid 6-phosphate Dihydroxyacetone phosphate-lyase, rxn01176; EC 4.1.2.29; dG'0 2.6 +/- 1.3 kcal/mol (Group contribution)
9. NAD + CoA + 3-Oxopropanoate <=> NADH + CO2 + Acetyl-CoA
  3-Oxopropanoate:NAD+ oxidoreductase (decarboxylating, CoA-acetylating), rxn00501; EC 1.2.1.18, 1.2.1.27

Classes: Sugar Alcohol Degradation; Sugar Derivative Degradation; Secondary Metabolite Degradation; Degradation/Utilization/Assimilation

Contained in: myo-, chiro- and scyllo-inositol degradation